Pathway figure: Marine-Derived Astaxanthin: Molecular Mechanisms, Biomedical Applications, and Roles in Stem Cell Biology
Paper: Marine-Derived Astaxanthin: Molecular Mechanisms, Biomedical Applications, and Roles in Stem Cell Biology. Aretha Rambaldi, et al. Mar Drugs. 2025 Jun;23(6). PMC12193766, F3
Automatic matches of the figure's words to Homo sapiens gene names (unchecked): KEAP1, MAF, GCLC, CAT

Caption: ASX-mediated activation of the PI3K/Akt-Nrf2 antioxidant pathway
